Organism: Homo sapiens
Source: DisGeNet, disease

Members (100):
AQP1, ARID1A, ARID4B, ARID5B, ASPM, ATM, ATRX, BCL11A, BCOR, BCORL1, BRCA1, BRD1, CCND1, CDH1, CMTR2, CNTN6, CREBBP, DAPK1, DTL, DTX4, EFHD1, EN1, EP300, ERBIN, ESPL1, FANCA, FAT1, FBXW7, FGF16, FGFR4, FOXO3, FOXP2, GAS2, GAS6, GINS2, GUCY1A1, H1-4, H2AC15, HOMER3, HRAS, IGFBP2, IL17RD, INSRR, IRX4, ISYNA1, ITGB4, JAG1, JMJD1C, KANSL1, KAT6A
KDM6A, KDM6B, KMT2C, KRT15, KRT5, MAGI1, MAGI2, MAML3, MAP2K2, MARCKS, MARK2, MGA, MIER2, MLC1, MORF4L1, MYB, MYBL1, MYCBP, MYCN, NETO2, NFIB, NOTCH1, NSD1, PCSK1N, PDZK1, PIK3CA, PRKDC, PTEN, PYGB, RBFOX2, SERPINF1, SETD2, SLC24A3, SMARCA2, SMARCE1, SMC1A, SON, SOX11, SOX4, SRCAP, ST3GAL4, STAG3L1, TLK1, TOP2A, TP53, UHRF1, VCAN, WNT5B, XAGE1B, ZIM2

Category: Adenoid Cystic Carcinoma